AKR2, Akr2p (Saccharomyces cerevisiae S288c)

Lipid-related gene in the LIPID MAPS Proteome Database (LMP007084). Gene ID 854199. UniProt Q12013.

Synonyms: -
EC Number: 2.3.1.225
Catalytic Activity: Palmitoyl-CoA + [protein]-L-cysteine = [protein]-S-palmitoyl-L-cysteine + CoA.
Function: May be involved in constitutive endocytosis of a-factor receptor STE3
Function: May be involved in constitutive endocytosis of a-factor receptor STE3. {ECO:0000269 PubMed:9243510}.
Similarity: Belongs to the DHHC palmitoyltransferase family. AKR/ZDHHC17 subfamily
Similarity: Belongs to the DHHC palmitoyltransferase family. AKR/ZDHHC17 subfamily. {ECO:0000305}.
Similarity: Contains 1 DHHC-type zinc finger
Similarity: Contains 1 DHHC-type zinc finger. {ECO:0000255 PROSITE-ProRule:PRU00067}.
Similarity: Contains 6 ANK repeats. {ECO:0000255 PROSITE- ProRule:PRU00023}.
Subcellular Location: Membrane; Multi-pass membrane protein.
GO function: palmitoyltransferase activity (ISS); protein-cysteine S-palmitoyltransferase activity (IEA); zinc ion binding (IEA)
GO process: endocytosis (ISS); protein palmitoylation (ISS)
GO component: Golgi apparatus (IDA); integral component of membrane (IEA)
Domains: Ankyrin repeat; Ankyrin repeat-containing domain; Zinc finger, DHHC-type, palmitoyltransferase